Complex: IgM - Ig lambda 7 immunoglobulin complex, constant regions
Organism: Homo sapiens
Complex Portal accession: CPX-6927
Also called: IgM antibody complex
Assembly: Heterotetramer

Membrane-bound or secreted glycoprotein produced by B lymphocytes. In the recognition phase of humoral immunity, the membrane-bound immunoglobulins serve as receptors which, upon binding of a specific antigen, trigger the clonal expansion and differentiation of B lymphocytes into immunoglobulin-secreting plasma cells. Secreted immunoglobulins (also known as antibodies) mediate the effector phase of humoral immunity, which results in the elimination of bound antigens. The membrane-bound form is found in the majority of normal B-cells alongside with IgD. The soluble form, which represents about 30% of the total serum immunoglobulins, is found almost exclusively as a homopentamer. IgM and IgD molecules present on B cells have identical V regions and antigen-binding sites. IgM antibodies are associated with a primary immune response.

Properties: Immunoglobulins consist of two heavy (H) and two light (L) chain subunits. All subunits both contain extracellular constant and variable domains; the variable domains are omitted from this entry as they are unique to each B cell. The antigen binding site is formed by three regions of sequence variability (the complementarity determining regions, or CDRs) of one heavy chain pairing with the three CDRs of its associated light chain. The variable domains are assembled by a process called V-(D)-J rearrangement and can then be subjected to somatic hypermutations which, after exposure to antigen and selection, allow affinity maturation for a particular antigen. Thus, each immunoglobulin has two antigen binding sites with remarkable affinity for a specific antigen. Pentameric IgM is is formed by single IgM units linking to each other by disulfide bonds in the CH4 region. The pentamer also contains a polypeptide chain, the J-chain (P01591), which is bound to two of the monomers by means of a disulfide bond. The J-chain facilitates secretion at mucosal surfaces.

Gene Ontology: plasma membrane (GO:0005886); adaptive immune response (GO:0002250); antigen binding (GO:0003823); immunoglobulin receptor binding (GO:0034987); IgM immunoglobulin complex (GO:0071753); B cell receptor signaling pathway (GO:0050853); extracellular space (GO:0005615)

Components:
- IGLC7 (Immunoglobulin lambda constant 7, UniProt A0M8Q6), 2 copies
- IGHM (Immunoglobulin heavy constant mu, UniProt P01871), 2 copies

Reactome: R-HSA-983673
Evidence: biological system reconstruction evidence based on inference from background scientific knowledge used in manual assertion (ECO:0005547)
References: PMID 20176268